Reaction: Fe2+ + Carbon monoxide + Heme + Tryptophan 2,3-dioxygenase <-> Enzyme-ferrous Fe(II) heme-CO complex (SABIO-RK)

Homo sapiens: tryptophan 2,3-dioxygenase (EC 1.13.11.11), TDO2 (P48775). Source: A kinetic, spectroscopic, and redox study of human tryptophan 2,3-dioxygenase (PMID 18370401).
  - Tryptophan 2,3-dioxygenase + Heme + Carbon monoxide + Fe2+ => Enzyme-ferrous Fe(II) heme-CO complex; tissue liver